13,14-dihydro-15-oxo-PGF2alpha (cpd37415) in ModelSEED biochemistry

formula C20H33O5, charge -1; SMILES CCCCCC(=O)CC[C@@H]1[C@@H](C/C=C\CCCC(=O)[O-])[C@@H](O)C[C@H]1O; InChIKey VKTIONYPMSCHQI-XAGFEHLVSA-M

Synonyms: (5Z,9alpha,11alpha)-9,11-dihydroxy-15-oxoprost-5-en-1-oate; 13,14-dihydro-15-keto-PGF2alpha; 13,14-dihydro-15-keto-prostaglandin F2alpha; 13,14-dihydro-15-ketoprostaglandin F2alpha(1-); 13,14-dihydro-15-oxo-prostaglandin F2alpha; 15-dehydro-13,14-dihydro-prostaglandin F2alpha; PGFM; dhk PGF2a

MetaCyc CPD-24647; ChEBI 133374

Formed in:
- NADPH + H+ + 15-Keto-PGF2a => NADP + 13,14-dihydro-15-oxo-PGF2alpha (rxn52990)
- 11-epi-PGF2a => 13,14-dihydro-15-oxo-PGF2alpha (rxn60107)
- Acceptor + 13,14-dihydro-prostaglandin F2alpha <=> Donor-H2 + 13,14-dihydro-15-oxo-PGF2alpha (rxn60583)